MNXR203422: reaction in the MetaNetX namespace

Reaction: a primary fatty alcohol + 2 NADP(+) + CoA = a fatty acyl-CoA + 2 NADPH
Not balanced or not checked.
Compounds:
- a primary fatty alcohol (MNXM1089530; chebi:142622), CH3O*, charge 0, SMILES [*]CO
- NADP(+) (MNXM5; chebi:58349), C21H25N7O17P3, charge -3, SMILES NC(=O)C1=CC=C[N+]([C@@H]2O[C@H](COP(=O)([O-])OP(=O)([O-])OC[C@H]3O[C@@H](N4C=NC5=C4N=CN=C5N)[C@H](OP(=O)([O-])[O-])[C@@H]3O)[C@@H](O)[C@H]2O)=C1
- CoA (MNXM727276; chebi:57287), C21H32N7O16P3S, charge -4, SMILES CC(C)(COP(=O)([O-])OP(=O)([O-])OC[C@H]1O[C@@H](N2C=NC3=C2N=CN=C3N)[C@H](O)[C@@H]1OP(=O)([O-])[O-])[C@@H](O)C(=O)NCCC(=O)NCCS
- a fatty acyl-CoA (MNXM1371183; chebi:77636), C22H31N7O17P3S*, charge -4, SMILES [*]C(=O)SCCNC(=O)CCNC(=O)[C@H](O)C(C)(C)COP(=O)([O-])OP(=O)([O-])OC[C@H]1O[C@@H](N2C=NC3=C2N=CN=C3N)[C@H](O)[C@@H]1OP(=O)([O-])[O-]
- NADPH (MNXM738702; chebi:57783), C21H26N7O17P3, charge -4, SMILES NC(=O)C1=CN([C@@H]2O[C@H](COP(=O)([O-])OP(=O)([O-])OC[C@H]3O[C@@H](N4C=NC5=C4N=CN=C5N)[C@H](OP(=O)([O-])[O-])[C@@H]3O)[C@@H](O)[C@H]2O)C=CC1

The same reaction in each source database:
- Rhea 81759: a fatty acyl-CoA + 2 NADPH + 2 H(+) = a primary fatty alcohol + 2 NADP(+) + CoA
